MNXR120405: reaction in the MetaNetX namespace

Reaction: NAD(P) (MNXM137) + iso-arabidopaldehyde (MNXM163829) + H2O (WATER) = NAD(P)H (MNXM162231) + iso-arabidopate (MNXM168015)
Not balanced or not checked.
Compounds:
- NAD(P) (MNXM137; metacycM:NAD-P-OR-NOP), C21H25N7O14P2*, charge -1, SMILES [*]O[C@@H]1[C@H](O)[C@@H](COP(=O)([O-])OP(=O)([O-])OC[C@H]2O[C@@H]([N+]3=CC=CC(C(N)=O)=C3)[C@H](O)[C@@H]2O)O[C@H]1N1C=NC2=C(N)N=CN=C21
- iso-arabidopaldehyde (MNXM163829; metacycM:CPD-18133), C9H5O5, charge -1, SMILES O=C/C=C/C1=CC=C(C(=O)[O-])OC1=O
- H2O (WATER; mnx:WATER), H2O, charge 0, SMILES [H]O[H]
- NAD(P)H (MNXM162231; metacycM:NADH-P-OR-NOP), C21H26N7O14P2*, charge -2, SMILES [*]O[C@@H]1[C@H](O)[C@@H](COP(=O)([O-])OP(=O)([O-])OC[C@H]2O[C@@H](N3C=CCC(C(N)=O)=C3)[C@H](O)[C@@H]2O)O[C@H]1N1C=NC2=C1N=CN=C2N
- iso-arabidopate (MNXM168015; metacycM:CPD-18135), C9H4O6, charge -2, SMILES O=C([O-])/C=C/C1=CC=C(C(=O)[O-])OC1=O
EC numbers: 1.2.1

The same reaction in each source database:
- MetaCyc RXN-16817: iso-arabidopaldehyde + NAD(P)+ + H2O => iso-arabidopate + NAD(P)H + 2 H+
- ModelSEED rxn42442: H2O + NAD-P-OR-NOP + iso-arabidopaldehyde = 2 H+ + NADH-P-OR-NOP + iso-arabidopate
